MNXR176356: RXN-12278.c

Reaction: D-maltose + Amylopectin = an exposed unphosphorylated, unbranched malto-oligosaccharide tail on amylopectin + H2O
Not balanced or not checked.
Compounds:
- D-maltose (MNXM1106000; chebi:17306), C12H22O11, charge 0, SMILES OC[C@H]1O[C@H](O[C@H]2[C@H](O)[C@@H](O)C(O)O[C@@H]2CO)[C@H](O)[C@@H](O)[C@@H]1O
- Amylopectin (MNXM733405; sabiorkM:5041), C30H52O26, charge 0, SMILES OC[C@H]1O[C@H](O[C@H]2[C@H](O)[C@@H](O)[C@@H](OC[C@H]3O[C@H](O[C@H]4[C@H](O)[C@@H](O)[C@@H](O)O[C@@H]4CO)[C@H](O)[C@@H](O)[C@@H]3O[C@H]3O[C@H](CO)[C@@H](O)[C@H](O)[C@H]3O)O[C@@H]2CO)[C@H](O)[C@@H](O)[C@@H]1O
- an exposed unphosphorylated, unbranched malto-oligosaccharide tail on amylopectin (MNXM7205; metacycM:CPD-13198)
- H2O (WATER; mnx:WATER), H2O, charge 0, SMILES [H]O[H]
EC numbers: 3.2.1.-

The same reaction in each source database:
- ModelSEED rxn22739 (RXN-12278.c): H2O + CPD-13198 = Maltose + Amylopectin
- ModelSEED rxn22740 (RXN-12278.d): H2O + CPD-13198 = Maltose + Amylopectin
